Organisms with evidence: Manihot esculenta, Glycine max, Arabidopsis thaliana, Zea mays, Ipomoea batatas, Solanum tuberosum, Zea mays
Source: PlantCyc 17.0

Reactions in order:
1. a phosphate monoester + H2O => an alcohol + phosphate (EC 3.1.3.2)
   enzyme: purple acid phosphatase [Nicotiana tabacum], encoded by PAP4; evidence: PMID 12531472. Note: A cDNA clone was isolated from tobacco cultured cells. The cDNA encoded a gene NtPAP4, which had purple acid phosphatase activity. Experiments with cell wall regeneration showed that this is a cell wall bound purple acid phosphatase.
   enzyme: acid phosphatase [Arabidopsis thaliana], encoded by AT4G13700, PAP26 (AT5G34850), AT5G24770
   enzyme: acid phosphatase [Arabidopsis thaliana], gene not recorded (protein purple acid phosphatase [multifunctional]); evidence: PMID 20545876. Note: PAP12 functions as a phosphate scavenger for plants during instances of nutritional phosphate deprivation. Similar to the PAP26 protein, the PAP12 isozyme exhibits optimal activity at a pH of 5.6 and is able to act on various substrates. PAP12 exists as a secreted glycosylated homodimer. A 37-amino acid signal peptide is cleaved from PAP12. PAP12 is able to act on various substrates, with the highest level of activity attained using PEP (treated as 100% activity). Lower levels of activity were seen using phosphotyrosine (60%), D-glucose-6-phosphate (40%), D-ribose 5-phosphate (9%), phosphothreonine (29%),(19%), ATP (81%), ADP (68%), GTP (45%), dAMP (12%), and AMP (9%). It did not show activity against phytic acid or phosphocholine, and D-fructose 6-phosphate. PAP12 is heavily controlled at the transcriptional level and there is a strong correlation between the PAP12 transcript levels and the secreted PAP12 polypeptide levels.
   enzyme: purple acid phosphatase [Nicotiana tabacum], encoded by PAP19; evidence: PMID 12531472. Note: A cDNA clone was isolated from tobacco cultured cells. The cDNA encoded a gene NtPAP19, which had purple acid phosphatase activity. Experiments with cell wall regeneration showed that this is a cell wall bound purple acid phosphatase.
   enzyme: purple acid phosphatase [Glycine max], encoded by PAP; evidence: PMID 10510276. Note: A cDNA clone was isolated from seeds of Glycine max. The gene PAP encoded a purple acid phosphatase, that was similar to mammalian and red kidney bean PAP. The protein was purified and characterized, the enzyme is a binuclear metalloenzyme with Fe–Zn.
   enzyme: purple acid phosphatase [Ipomoea batatas], encoded by PAP2; evidence: PMID 10510276. Note: A cDNA clone was isolated from tubers of sweet potato. The gene PAP2 encoded a purple acid phosphatase, that was similar to mammalian and red kidney bean PAP. The protein was purified and characterized, the enzyme is a binuclear metalloenzyme with Fe–Mn.
   enzyme: purple acid phosphatase [Nicotiana tabacum], encoded by PAP21; evidence: PMID 12531472. Note: A cDNA clone was isolated from tobacco cultured cells. The cDNA encoded a gene NtPAP21, which had purple acid phosphatase activity. Experiments with cell wall regeneration showed that this is a cell wall bound purple acid phosphatase.
   enzyme: purple acid phosphatase [Solanum lycopersicum], gene not recorded; evidence: PMID 12473124, 11890682. Note: Some PAP's, such as alkaline peroxidase / purple acid phosphatase from Solanum lycopersicum, are multifunctional enzymes that have both a purple acid phosphatase and an alkaline peroxidase function. These enzymes are hypothesized to function in the production of reactive oxygen species (ROS). The phosphatase and oxygen radical-generating activities of PAP's are functionally independent, similar to those of mammalian PAP. The active enzyme is capable of producing reactive oxygen species through Fenton's reaction, with the ferrous ion reacting with hydrogen peroxide and producing highly destructive hydroxyl radicals. The remarkable feature of this multifunctional enzyme is that though the same iron centre is used for these activities of phosphatase and reactive oxygen species (ROS) production, the two function appear to be independent of each other. A purple acid phosphatase was purified from Pi starved tomato suspension cells by FPLC and characterized by SDS-PAGE. The glycosylated monomer had a absorption maximum of 518nm called SAP2. It was not inhibited by L-tartarate. The enzyme exhibits high peroxidase activity. It is a multifunctional enzyme having acid phosphatase and alkaline peroxidase.
   enzyme: purple acid phosphatase [Solanum lycopersicum], encoded by SAP1; evidence: PMID 12473124, 11890682. Note: Some PAP's, such as alkaline peroxidase / purple acid phosphatase from Solanum lycopersicum, are multifunctional enzymes that have both a purple acid phosphatase and an alkaline peroxidase function. These enzymes are hypothesized to function in the production of reactive oxygen species (ROS). The phosphatase and oxygen radical-generating activities of PAP's are functionally independent, similar to those of mammalian PAP. The active enzyme is capable of producing reactive oxygen species through Fenton's reaction, with the ferrous ion reacting with hydrogen peroxide and producing highly destructive hydroxyl radicals. The remarkable feature of this multifunctional enzyme is that though the same iron centre is used for these activities of phosphatase and reactive oxygen species (ROS) production, the two function appear to be independent of each other. A purple acid phosphatase was purified from Pi starved tomato suspension cells by FPLC and characterized by SDS-PAGE. The glycosylated monomer had a absorption maximum of 518nm called SAP1. It was not inhibited by L-tartarate. The enzyme exhibits high peroxidase activity. It is a multifunctional enzyme having acip phosphatase and alkaline peroxidase.
   enzyme: purple acid phosphatase [Ipomoea batatas], encoded by PAP1; evidence: PMID 10510276. Note: A cDNA clone was isolated from tubers of sweet potato. The gene PAP1 encoded a purple acid phosphatase, that was similar to mammalian and red kidney bean PAP. The protein was purified and characterized, the enzyme is a binuclear metalloenzyme with Fe–Mn.

Genes (10): PAP4, AT4G13700, PAP19, PAP, PAP26, AT5G24770, PAP2, PAP21, SAP1, PAP1

The pathway described above is: phosphate acquisition

Identifier: PWY-6348
Pathway class: Phosphorus Compound Metabolism
Expected taxonomic range: Eukaryota; Bacteria
References: PMID 15278453, 10510276, 21948626, 17023171, 11221580, 19168668, 12473124, 18713395, 1882180, 12021284, 11024303, 19376213, 11890682

Summary:
General Background Plant growth and development requires macro and micronutrients, some of which are available only from external sources like the soil in which they grow. Phosphorous is one such essential macronutrient, it is usually absorbed and utilized by the plants in the form of phosphate (also known as inorganic phosphate, or Pi) [PMID 18713395]. Many soils are deficient in phosphate, leading to phosphate starvation for plants growing in them. Plants develop several strategies to overcome phosphate limitation, including morphological, biochemical and physiological responses to enhance the acquisition of this vital macronutrient. These combined responses enhance the chances of plants to survive the prospects of phosphate starvation. Due to continous leaching, ancient soils are known to become limited in the availability of phosphate. Once absorbed, the phosphate is utilized inside the cells at optimum cellular concentration for the various developmental and biochemical processes. Phosphate acquisition is a complicated process and has various modified routes. The phosphate homeostasis is maintained by acquisition, limited consumption and effective recycling, when the supply and demand is not equitable. The molecular basis for these strategies is being studied in a number of species [PMID 19168668]. The Gulf Ryegrass is an ideal model plant as it hyperaccumulates phosphate utilizing multiple acquisition and mobilization systems under varying phosphate regimes [PMID 1882180]. In some plants the chief enzymes that partcipate in the transport and recycling of phosphate are developmentally regulated [PMID 12021284]. About This Pathway The Purple Acid Phosphatases (PAP's) are said to play a role in phosphate salvaging when cells are depleted or starved of phosphate and under oxidative stress. Thus PAP's are crucial for the cellular metabolism and energy transduction processes. PAP's have also been isolated from mammalian and fungal sources, although the physiological function of these enzymes has yet to be established [PMID 10510276]. Genes encoding such enzymes are also present in some bacteria, including cyanobacteria, but their role is not clear. It has been suggested that they prevent damage caused by generated by invaded host cells (mycobacteria) or by the light-harvesting complex (cyanobacteria) [PMID 11024303]. However, the enzyme of Burkholderia cenocepacia J2315 is induced by lack of phosphate and excreted from the cell, suggesting it may be involved in phosphate acquisition [PMID 19376213]. The PAP enzymes may exist in two forms: the inactive purple form, where the redox-active iron is in the ferric state, and the active pink form, where the iron is reduced to the ferrous state.The PAP's are expressed in a tissue specific manner and often exist as isozymes [PMID 16244908, 15375722]. The isozymes exhibit variation in molecular structure, substrate specficity and localization. Some PAP's, such as alkaline peroxidase / purple acid phosphatase from Solanum lycopersicum, are multifunctional enzymes that have both a purple acid phosphatase and an alkaline peroxidase function. These enzymes are hypothesized to function in the production of reactive oxygen species (ROS) [PMID 12473124]. The phosphatase and oxygen radical-generating activities of PAP's are functionally independent, similar to those of mammalian PAP [PMID 11890682].
